Target: mitogen-activated protein kinase 14
Class: enzyme
Family: p38 subfamily
Genes: human MAPK14; mouse Mapk14; rat Mapk14

Ligands:
7-hydroxystaurosporine (inhibitor, inhibition; pIC50 7.0; human; PMID 17292828)
ARRY-371797 (inhibitor, inhibition; pIC50 8.4; human; PMID 19950901)
AZD6703 (inhibitor, inhibition; pIC50 7.8; human; PMID 22608965)
AZD7624 (inhibitor, inhibition; pIC50 10.0; human)
BMS-582949 (inhibitor, inhibition; pIC50 7.9; human; PMID 20804198)
CBS-3595 (inhibitor, inhibition; pIC50 6.3; human; PMID 28613871)
MAPK13-IN-1 (inhibitor, inhibition; pIC50 5.4; human; PMID 23187130)
MW150 (inhibitor, inhibition, selective; pKi 7.0; human; PMID 25676389)
NDPPC (inhibitor, inhibition; pIC50 7.0; human)
PF-03715455 (inhibitor, binding; pKd 12.0; human; PMID 21888439)
PF-03715455 (inhibitor, inhibition; pIC50 9.1; human; PMID 21888439)
PF-670462 (inhibitor, inhibition; pIC50 6.7; human; PMID 17502429)
PH-797804 (inhibitor, inhibition; pKi 8.5; human)
PP1 (inhibitor, inhibition; pIC50 6.2; human; PMID 12534346)
SB202190 (inhibitor, inhibition; pIC50 7.5; human; PMID 16509574)
SB203580 (inhibitor, inhibition; pKi 8.0; human; PMID 9653550)
SB220025 (inhibitor, inhibition; pIC50 7.7; human; PMID 11597418)
SKF-86002 (inhibitor, inhibition; pIC50 7.0; human; PMID 19928858)
TAK-715 (inhibitor, inhibition, selective; pIC50 8.1; human; PMID 16162000)
VX-702 (inhibitor, inhibition; pKd 8.4; human; PMID 19950901)
acumapimod (inhibitor, inhibition; pIC50 6.0; human)
compound 12 [PMID: 22521646] (inhibitor, inhibition; pIC50 9.2; human; PMID 22521646)
compound 4e [PMID: 35546685] (inhibitor, inhibition; pIC50 10.0; human; PMID 35546685)
dilmapimod (inhibitor, inhibition; pIC50 5.0; human)
doramapimod (inhibitor, inhibition; pKd 9.4; human; PMID 22037378)
doramapimod (inhibitor, inhibition; pIC50 7.7; human; PMID 22014550)
losmapimod (inhibitor, inhibition; pKi 8.1; human; PMID 19772287)
neflamapimod (inhibitor, inhibition; pIC50 8.0; human; PMID 18183025)
pamapimod (inhibitor, inhibition, selective; pKd 8.9; human; PMID 21375264)
pexmetinib (inhibitor, inhibition; pIC50 7.5; human; PMID 27287719)
ralimetinib (inhibitor, inhibition; pIC50 8.1; human; PMID 18039577)
ralimetinib (inhibitor, inhibition; pIC50 8.4; human; PMID 37827156)
talmapimod (inhibitor, inhibition; pIC50 8.1; human; PMID 20071169)